EC 6.5.1.3: RNA ligase (ATP) (BRENDA) (part 1 of 3)

Maunders, M.J. DNA and RNA ligases (EC 6.5.1.1, EC 6.5.1.2, and EC 6.5.1.3) (1993), Methods Mol. Biol., 16, 213-230.
Organisms: Tequatrovirus T4
Substrates and products: ATP + (ribonucleotide)n + (ribonucleotide)m -> AMP + diphosphate + (ribonucleotide)n+m; dATP + (ribonucleotide)n + (ribonucleotide)m -> dAMP + phosphate + (ribonucleotide)n+m (acts on single-stranded or double-stranded DNA molecules. Acts on very small pieces of ribonucleic acid, with 40mers being the probable upper size limit. The minimum size of the 5'-moiety is a ribonucleoside 3',5'-bisphosphate)
Metals and ions: Mg2+ (required)
Molecular weight: 47000-48200 Da (gel filtration, high-speed sedimentation equilibrium centrifugation)
Storage: -20°C

Pick, L.; Hurwitz, J. Purification of wheat germ RNA ligase. I. Characterization of a ligase-associated 5'-hydroxyl polynucleotide kinase activity (1986), J. Biol. Chem., 261, 6684-6693.
Organisms: Triticum aestivum
Substrates and products: ATP + (ribonucleotide)n + (ribonucleotide)m -> AMP + diphosphate + (ribonucleotide)n+m
Metals and ions: Mg2+ (required)
Source tissue: germ
Thermal stability: 30 °C (stable for at least 2 h); 56 °C (2 min, complete inactivation)
Stability: activity is unaffected by at least 3 freeze-thaw cycles
Storage: -70°C, stable for at least 1 year; 4°C, 32% loss of activity after 2 weeks
Purification: copurifies with 5'-hydroxyl polynucleotide kinase

Pick, L.; Furneaux, H.; Hurwitz, J. Purification of wheat germ RNA ligase. II. Mechanism of action of wheat germ RNA ligase (1986), J. Biol. Chem., 261, 6694-6704.
Organisms: Triticum aestivum
Reaction and mechanism: ATP + (deoxyribonucleotide)n-3'-hydroxyl + 5'-phospho-(deoxyribonucleotide)m = (deoxyribonucleotide)n+m + AMP + beta-nicotinamide D-nucleotide (mechanism)
Substrates and products: ATP + (ribonucleotide)n + (ribonucleotide)m -> AMP + diphosphate + (ribonucleotide)n+m (poly(A) containing 5'-P-2,3-cyclic P termini); dATP + (ribonucleotide)n + (ribonucleotide)m -> dAMP + phosphate + (ribonucleotide)n+m; RNA-stimulated exchange reaction between ATP and diphosphate
Activators (+): RNA (stimulates exchange reaction between ATP and diphosphate)
Source tissue: germ

Perkins, K.K.; Furneaux, H.; Hurwitz, J. Isolation and characterization of an RNA ligase from HeLa cells (1985), Proc. Natl. Acad. Sci. USA, 82, 684-688.
Organisms: Homo sapiens
Substrates and products: ATP + (ribonucleotide)n + (ribonucleotide)m -> AMP + diphosphate + (ribonucleotide)n+m; dATP + (ribonucleotide)n + (ribonucleotide)m -> dAMP + phosphate + (ribonucleotide)n+m
Metals and ions: Mg2+ (divalent cation required)
Inhibitors (-): Mg2+ (inhibits above 10 mM, required at lower concentrations)
Source tissue: HeLa cell
Storage: -20°C, stable for at least 6 months

Rand, K.N.; Gait, M.J. Sequence and cloning of bacteriophage T4 gene 63 encoding RNA ligase and tail fibre attachment activities (1984), EMBO J., 3, 397-402.
Organisms: Tequatrovirus T4
Substrates and products: ATP + (ribonucleotide)n + (ribonucleotide)m -> AMP + diphosphate + (ribonucleotide)n+m

Furneaux, H.; Pick, L.; Hurwitz, J. Isolation and characterization of RNA ligase from wheat germ (1983), Proc. Natl. Acad. Sci. USA, 80, 3933-3937.
Organisms: Triticum aestivum
Substrates and products: ATP + (ribonucleotide)n + (ribonucleotide)m -> AMP + diphosphate + (ribonucleotide)n+m (RNA substrates containing a 5'-phosphate terminus at one end and either a 2',3'-cyclic phosphate or a 2'-phosphate terminus at the other end. In the latter case the reaction is about 30% as active as with the cyclic derivative); ATP + 5'-phosphate termini of RNA -> ?
Metals and ions: Mg2+
KM: 0.00001 mM for 5'-phosphate termini of RNA; 0.0002 mM for ATP
Source tissue: germ

Gegenheimer, P.; Gabius, H.J.; Peebles, C.L.; Abelson, J. An RNA ligase from wheat germ which participates in transfer RNA splicing in vitro (1983), J. Biol. Chem., 258, 8365-8373.
Organisms: Triticum aestivum
Substrates and products: ATP + (ribonucleotide)n + (ribonucleotide)m -> AMP + diphosphate + (ribonucleotide)n+m (participates in an in vitro splicing of yeast transfer RNA precursors containing intervening sequences. Covalently ligates tRNA5' and 3' half-molecules produced by a yeast endonuclease)
Source tissue: germ

Mei-Hao, H.; Wang, A.; Hui-Fen, H. Purification of T4 RNA ligase by dextran blue-Sepharose 4B affinity chromatography (1982), Anal. Biochem., 125, 1-5.
Organisms: Tequatrovirus T4
Substrates and products: ATP + (ribonucleotide)n + (ribonucleotide)m -> AMP + diphosphate + (ribonucleotide)n+m
Storage: -20°C
Application: synthesis (synthesis of oligoribonucleotides with defined sequence)

Dolganov, G.M.; Chestukhin, A.V.; Shemyakin, M. A new procedure for the simultaneous large-scale purification of bacteriophage-T4-induced polynucleotide kinase, DNA ligase, RNA ligase and DNA polymerase (1981), Eur. J. Biochem., 114, 247-254.
Organisms: Tequatrovirus T4
Protein: am N82
Substrates and products: ATP + (ribonucleotide)n + (ribonucleotide)m -> AMP + diphosphate + (ribonucleotide)n+m
Source tissue: infected cell
Purification: large-scale

Konarska, M.; Filipowicz, W.; Domdey, H.; Gross, H.J. Formation of a 2'-phosphomonoester, 3',5'-phosphodiester linkage by a novel RNA ligase in wheat germ (1981), Nature, 293, 112-116.
Organisms: Triticum aestivum
Substrates and products: ATP + (ribonucleotide)n + (ribonucleotide)m -> AMP + diphosphate + (ribonucleotide)n+m (conversion of linear polyribonucleotides into covalently closed circles, formation of a 2'-phosphomonoester,3',5'-phosphodiester linkage)
Source tissue: germ

Moseman McCoy, M.I.; Lubben, T.H.; Gumport, R.I. The Purification of nuclease-free T4-RNA ligase (1979), Biochim. Biophys. Acta, 562, 149-161.
Organisms: Tequatrovirus T4
Substrates and products: ATP + (ribonucleotide)n + (ribonucleotide)m -> AMP + diphosphate + (ribonucleotide)n+m
Source tissue: infected cell
Subunits: x * 43000, SDS-PAGE
Molecular weight: 43000 Da (x * 43000, SDS-PAGE)

Sugiura, M.; Suzuki, M.; Ohtsuka, E.; Nishikawa, S.; Uemura, H.; Ikehara, M. Purification of T4 RNA ligase by 2',5'-ADP Sepharose chromatography (1979), FEBS Lett., 97, 73-76.
Organisms: Tequatrovirus T4
Substrates and products: ATP + (ribonucleotide)n + (ribonucleotide)m -> AMP + diphosphate + (ribonucleotide)n+m (cylization of poly(A))
Inhibitors (-): 2',5'-ADP (poly(A) cyclization)
Source tissue: infected cell

Last, J.A.; Anderson, W.F. Purification and properties of bacteriophage T4-induced RNA ligase (1976), Arch. Biochem. Biophys., 174, 167-176.
Organisms: Tequatrovirus T4
Substrates and products: ATP + (ribonucleotide)n + (ribonucleotide)m -> AMP + diphosphate + (ribonucleotide)n+m (formation of a phosphodiester bond between a 5'-PO4-terminated oligonucleotide and a 3'-OH terminated oligonucleotide. Intramolecular formation of single-stranded circles with longer oligonucleotides of the type pAp(Ap)nAOH, where n is about 15 or greater. Intermolecular joining of pAp(Ap)3AOH, where the 5'-PO4-terminated oligonucleotide is short enough to prevent apposition of its 3' and 5' ends, to UpUpUOH)
Subunits: monomer (1 * 45000, SDS-PAGE after reduction with 2-mercaptoethanol)
Molecular weight: 45000 Da (1 * 45000, SDS-PAGE after reduction with 2-mercaptoethanol); 47000-48200 Da (gel filtration, high-speed sedimentation equilibrium centrifugation)
Storage: in liquid nitrogen, at 0.5 mg protein per ml, stable for at least 6 months

Silber, R.; Malathi, V.G.; Hurwitz, J. Purification and properties of bacteriophage T4-induced RNA ligase (1972), Proc. Natl. Acad. Sci. USA, 69, 3009-3013.
Organisms: Tequatrovirus T4
Substrates and products: ATP + (ribonucleotide)n + (ribonucleotide)m -> AMP + diphosphate + (ribonucleotide)n+m (converts linear molecules of polyriboadenylate to circular form by the intramolecular covalent linkage of the 5'-phosphate end to the 3'-hydroxyl terminus); ATP + (ribonucleotide)n + (ribonucleotide)m -> AMP + diphosphate + (ribonucleotide)n+m (the best substrate is [5'-P]polyriboadenylate); dATP + (ribonucleotide)n + (ribonucleotide)m -> dAMP + phosphate + (ribonucleotide)n+m (at 20% the activity relative to ATP)
Metals and ions: Mg2+ (required); Mg2+ (Km: 0.4 mM, inhibition above 10 mM)
KM: 0.0002 mM for ATP
Specific activity: 0.0383 µmol/min/mg (5'-phosphate terminus rendered resistant to phosphatase)
Molecular weight: 52000 Da (gel filtration)
pH optimum: 7.5-8.2

Rusche, L.N.; Cruz-Reyes, J.; Piller, K.J.; Sollner-Webb, B. Purification of a functional enzymatic editing complex from Trypanosoma brucei mitochondria (1997), EMBO J., 16, 4069-4081.
Organisms: Trypanosoma brucei
Substrates and products: ATP + (ribonucleotide)n + (ribonucleotide)m -> AMP + diphosphate + (ribonucleotide)n+m
Localisation: mitochondrion
Subunits: complex with 4 activities predicted to catalyze RNA editing: gRNA-directed endonuclease, terminal uridyl transferase, 3' U-specific endonuclease, RNA ligase. The complex is composed of 8 major polypeptides, three of which represent RNA ligase
Purification: a complex with 4 activities predicted to catalyze RNA editing: gRNA-directed endonuclease, terminal uridyl transferase, 3' U-specific endonuclease, RNA ligase

Bakalara, N.; Simpson, A.M.; Simpson, L. The Leishmania kinetoplast-mitochondrion contains terminal uridylyltransferase and RNA ligase activities (1989), J. Biol. Chem., 264, 18679-18686.
Organisms: Leishmania tarentolae, Leishmania tarentolae UC
Natural substrates and products: ATP + (ribonucleotide)n + (ribonucleotide)m -> ? (possibly involved in posttranscriptional RNA editing process of mitochondrial transcripts) [Leishmania tarentolae, Leishmania tarentolae UC]
Substrates and products: ATP + (ribonucleotide)n + (ribonucleotide)m -> AMP + diphosphate + (ribonucleotide)n+m [Leishmania tarentolae, Leishmania tarentolae UC]; dATP + (ribonucleotide)n + (ribonucleotide)m -> dAMP + phosphate + (ribonucleotide)n+m [Leishmania tarentolae, Leishmania tarentolae UC]
Metals and ions: Mg2+ [Leishmania tarentolae]
Localisation: kinetoplast [Leishmania tarentolae]; mitochondrion [Leishmania tarentolae]

Juodka, B.; Labeikyte, D. Inhibition of the first stage of RNA ligase reaction by ATP analogues (1991), Nucleosides Nucleotides, 10, 367-370.
Organisms: Tequatrovirus T4
Substrates and products: ATP + (ribonucleotide)n + (ribonucleotide)m -> AMP + diphosphate + (ribonucleotide)n+m
Inhibitors (-): adenosine 5'-tetraphosphate; ADP; AMP; beta,gamma-imine-ATP; beta,gamma-methylene-ATP; gamma-Thio-ATP; P1,P3-di(adenosine-5')triphosphate; P1,P4-di(adenosine-5')tetraphosphate

Pick, L.; Furneaux, H.M.; Hurwitz, J. Purification and characterization of wheat germ RNA ligase and associated activities (1990), Methods Enzymol., 181, 480-499.
Organisms: Triticum aestivum
Substrates and products: ATP + (ribonucleotide)n + (ribonucleotide)m -> AMP + diphosphate + (ribonucleotide)n+m
Specific activity: 0.00152 µmol/min/mg
Source tissue: germ
Stability: activity is unaffected by at least 3 freeze-thaw cycles; extremely unstable, when stored at low ionic strength
Storage: 4°C, 32% loss of activity after 2 weeks

Harada, K.; Orgel, L.E. In vitro selection of optimal substrates for T4 RNA ligase (1993), Proc. Natl. Acad. Sci. USA, 90, 1576-1579.
Organisms: Tequatrovirus T4
Substrates and products: ATP + (ribonucleotide)n + (ribonucleotide)m -> AMP + diphosphate + (ribonucleotide)n+m; joins single-stranded DNA molecules much less efficiently. Many of them approximate a well-defined consensus sequence

Iuoda, B.A.; Labeikite, D.; Sasnauskene, S.I. Substrate specificity of T4 RNA-ligase: the role of a purine nucleotide base in forming a covalent AMP-RNA ligase complex (1993), Biokhimiia, 58, 857-865.
Organisms: Tequatrovirus T4
Substrates and products: 8-Bromoadenosine 5'-triphosphate + (ribonucleotide)n + (ribonucleotide)m -> 8-Bromoadenosine monophosphate + (ribonucleotide)n+m; 8-Sulfoadenosine 5'-triphosphate + (ribonucleotide)n + (ribonucleotide)m -> 8-Sulfoadenosinemonophosphate + phosphate + (ribonucleotide)n+m; ATP + (ribonucleotide)n + (ribonucleotide)m -> AMP + diphosphate + (ribonucleotide)n+m; ITP + (ribonucleotide)n + (ribonucleotide)m -> IMP + phosphate + (ribonucleotide)n+m
Inhibitors (-): 1,N6-Ethenoadenosine 5'-triphosphate; 6-Chloropurine riboside 5'-triphosphate; 6-mercaptopurine riboside 5'-triphosphate; 8-bromoadenosine 5'-triphosphate; 8-Sulfoadenosine 5'-triphosphate; adenosine-N1-oxide 5'-triphosphate; ITP

Bergman, N.H.; Johnston, W.K.; Bartel, D.P. Kinetic framework for ligation by an efficient RNA ligase ribozyme (2000), Biochemistry, 39, 3115-3123.
Organisms: synthetic construct
Protein: isolated from random sequences, pool of random sequences based on their ability to join a substrate oligonucleotide to their own 5'-terminus
Substrates and products: ATP + (ribonucleotide)n + (ribonucleotide)m -> AMP + diphosphate + (ribonucleotide)n+m (ligates two substrate RNAs, promoting the attack of the 3'-hydroxyl of one substrate upon the 5'-triphosphate of the other substrate with release of diphosphate, reverse of ligation has been detected, but very inefficient, not saturable by soluble amounts of diphosphate); ATP + (RNA)n -> ?; ATP + RNA + 5'-aaCCAGUC -> AMP + diphosphate + ? (DNA-RNA hybrid)
kcat: 0.05 s-1 for (RNA)n (pH 6.0, 22°C, multiple-turnover derivatives 210t and 207t, engineered by changing the arrangement of the base pairs in the P2 stem); 0.266 s-1 for (RNA)n (pH 8.0, 22°C, multiple-turnover derivative 207t, engineered by changing the arrangement of the base pairs in the P2 stem); 0.583 s-1 for (RNA)n (pH 9.0, 22°C, multiple-turnover derivative 207t, engineered by changing the arrangement of the base pairs in the P2 stem); 2.33 s-1 for (RNA)n (pH 8.0, 22°C, multiple-turnover derivative 210t, engineered by changing the arrangement of the base pairs in the P2 stem); 2.94 s-1 for (RNA)n (pH 8.0, 22°C, multiple-turnover derivative 210t, engineered by changing the arrangement of the base pairs in the P2 stem); 6 s-1 for (RNA)n (pH 9.0, 22°C, multiple-turnover derivative 210t, engineered by changing the arrangement of the base pairs in the P2 stem); 6.08 s-1 for (RNA)n (pH 9.0, 22°C, multiple-turnover derivative 207t, engineered by changing the arrangement of the base pairs in the P2 stem)
Names used: class I RNA ligase ribozyme

Glasner, M.E.; Bergman, N.H.; Bartel, D.P. Metal ion requirements for structure and catalysis of an RNA ligase ribozyme (2002), Biochemistry, 41, 8103-8112.
Organisms: synthetic construct
Protein: isolated from random sequence
Natural substrates and products: ATP + (ribonucleotide)n + (ribonucleotide)m -> AMP + diphosphate + (ribonucleotide)n+m
Substrates and products: ATP + 5'-aaaCCAGUC => AMP + diphosphate + ? (RNA-DNA hybrid as substrate, chemical step is represented as irreversible, because reverse reaction, pyrophosphorolysis with formation of a triphosphate is 10000000-times slower than the forward reaction)
Metals and ions: Mg2+ (requires metal ions for structure and catalysis); Mn2+ (only marginal activity); no detectable activity with Ca2+, Sr2+, Ba2+, Zn2+, Co2+, Cd2+, Pb2+, Co(NH3)6 3+, or spermine
Inhibitors (-): Ba2+; Ca2+; Cd2+; Co(NH3)63+; Co2+; Mn2+; Pb2+; spermine; Sr2+; Zn2+
pH range: 5.7-7
Names used: class I ligase; RNA ligase ribozyme

Wang, Q.S.; Unrau, P.J. Purification of histidine-tagged T4 RNA ligase from E. coli (2002), Biotechniques, 33, 1256-1260.
Organisms: Tequatrovirus T4
Natural substrates and products: ATP + (ribonucleotide)n + (ribonucleotide)m -> AMP + diphosphate + (ribonucleotide)n+m
Cloning: overexpressed in Escherichia coli BL21 (DE3)
Purification: histidine-tagged
Names used: T4 RNA ligase

Huang, C.E.; Cruz-Reyes, J.; Zhelonkina, A.G.; O'Hearn, S.; Wirtz, E.; Sollner-Webb, B. Roles for ligases in the RNA editing complex of Trypanosoma brucei: band IV is needed for U-deletion and RNA repair (2001), EMBO J., 20, 4694-4703.
Organisms: Trypanosoma brucei
Protein: procyclic strain 427
Natural substrates and products: ATP + (ribonucleotide)n + (ribonucleotide)m -> AMP + diphosphate + (ribonucleotide)n+m (RNA editing, posttranscriptional RNA processing in which uridylate residues are inserted into and deleted from pre-mRNAs to create start and stop codons, also acts to reseal mRNAs cleaved at incorrect sites)
Substrates and products: ATP + (ribonucleotide)n + (ribonucleotide)m -> AMP + diphosphate + (ribonucleotide)n+m
Localisation: mitochondrion
Variants: K109R (site-directed mutagenesis); K86R (site-directed mutagenesis)
Cloning: expressed in Escherichia coli
Names used: band IV protein

Atencia, E.A.; Madrid, O.; Gunther Sillero, M.A.; Sillero, A. T4 RNA ligase catalyzes the synthesis of dinucleoside polyphosphates (1999), Eur. J. Biochem., 261, 802-811.
Organisms: Tequatrovirus T4
Natural substrates and products: ATP + (ribonucleotide)n + (ribonucleotide)m -> AMP + diphosphate + (ribonucleotide)n+m (catalyzes the transfer of AMP from the E-AMP complex to diverse compounds, generating the product indicated between parentheses, ATP(Ap4A), NTP (Ap4N), P3 or P4 (p4A or p5A), ADP (Ap3A))
Substrates and products: ATP + (ribonucleotide)n + (ribonucleotide)m -> AMP + diphosphate + (ribonucleotide)n+m; ATP + ATP -> P1,P4-bis(5'-adenosyl) tetraphosphate + diphosphate; ATP + ATP -> P1,P3-bis(5'-adenosyl) triphosphate + ?; ATPgammaS + ATP -> P1,P4-bis(5'-adenosyl) tetraphosphate + thiodiphosphate; GTP + ATP -> P1-(5'-adenosyl),P4-(5'-guanosyl) tetraphosphate + diphosphate
Inhibitors (-): tripolyphosphate
kcat: 0.017 s-1 for GTP (pH 7.4, 37°C); 0.055 s-1 for ATP (pH 7.4, 30°C, ATP as acceptor of AMP, Ap4A synthesis)
Specific activity: 0.06 µmol/min/mg
pH optimum: 7.4
pH range: 6.5-8 (around 70% of the maximum at pH 8.0)
Names used: T4 RNA ligase

Atencia, E.A.; Montes, M.; Gunther Sillero, M.A.; Sillero, A. Several dinucleoside polyphosphates are acceptor substrates in the T4 RNA ligase catalyzed reaction (2000), Eur. J. Biochem., 267, 1707-1714.
Organisms: Tequatrovirus T4
Natural substrates and products: ATP + (ribonucleotide)n + (ribonucleotide)m -> AMP + diphosphate + (ribonucleotide)n+m
Substrates and products: 5'-adenylated cytidine 5',3'-bisphosphate + diguanosine tetraphosphate -> Gp4GpCp + pCpGp4GpCp
KM: 0.4 mM for 5'-adenylated cytidine 5',3'-bisphosphate (pH 7.4, 30°C); 4 mM for diguanosine tetraphosphate (pH 7.4, 30°C)
Molecular weight: 42000 Da (SDS-PAGE)
Names used: T4 RNA ligase

Piller, K.J.; Rusche, L.N.; Sollner-Webb, B. Trypanosoma brucei RNA editing. A full round of uridylate insertional editing in vitro mediated by endonuclease and RNA ligase (1996), J. Biol. Chem., 271, 4613-4619.
Organisms: Trypanosoma brucei
Natural substrates and products: ATP + (ribonucleotide)n + (ribonucleotide)m -> AMP + diphosphate + (ribonucleotide)n+m (RNA editing, posttranscriptional insertion and deletion of uridylate residues in mitochondrial transcripts)
Substrates and products: ATP + (ribonucleotide)n + (ribonucleotide)m -> AMP + diphosphate + (ribonucleotide)n+m
Localisation: mitochondrion

Cherepanov, A.V.; de Vries, S. Kinetic mechanism of the Mg2+-dependent nucleotidyl transfer catalyzed by T4 DNA and RNA ligases (2002), J. Biol. Chem., 277, 1695-1704.
Organisms: Tequatrovirus T4
Natural substrates and products: ATP + (ribonucleotide)n + (ribonucleotide)m <=> AMP + diphosphate + (ribonucleotide)n+m
Substrates and products: ATP + (ribonucleotide)n + (ribonucleotide)m <=> AMP + diphosphate + (ribonucleotide)n+m (only the di-magnesium-coordinated form Mg2ATP0 reacts with the enzyme, forming the covalent complex E-AMP, the reverse reaction, ATP synthesis, occurs between the mono-magnesium-coordinated diphosphate from MgP2O72- and the enzyme-MgAMP complex)
Metals and ions: Mg2+ (nucleotidyl transfer Mg2+ dependent)
Names used: T4 RNA ligase

Yin, S.; Ho, C.K.; Shuman, S. Structure-function analysis of T4 RNA ligase 2 (2003), J. Biol. Chem., 278, 17601-17608.
Organisms: Tequatrovirus T4
Natural substrates and products: ATP + (ribonucleotide)n + (ribonucleotide)m -> AMP + diphosphate + (ribonucleotide)n+m (RNA-editing)
Substrates and products: ATP + (ribonucleotide)n + (ribonucleotide)m -> AMP + diphosphate + (ribonucleotide)n+m
Variants: D120A (alanine-scanning mutagenesis); E34A (alanine-scanning mutagenesis); E34D (substitution mutant, introduced into the rnl2 gene by PCR); E34Q (substitution mutant, introduced into the rnl2 gene by PCR); E99A (alanine-scanning mutagenesis); F119A (alanine-scanning mutagenesis); K189A (alanine-scanning mutagenesis); K209A (alanine-scanning mutagenesis); N40A (alanine-scanning mutagenesis); N40D (substitution mutant, introduced into the rnl2 gene by PCR); N40Q (substitution mutant, introduced into the rnl2 gene by PCR); N40R (substitution mutant, introduced into the rnl2 gene by PCR); R55A (alanine-scanning mutagenesis)
pH optimum: 6-7
Cloning: encoded by T4 gene 24.1, mutants expressed in Escherichia coli
Purification: mutant enzymes
Names used: Rnl2; T4 RNA ligase 2

Wang, L.K.; Ho, C.K.; Pei, Y.; Shuman, S. Mutational analysis of bacteriophage T4 RNA ligase 1. Different functional groups are required for the nucleotidyl transfer and phosphodiester bond formation steps of the ligation reaction (2003), J. Biol. Chem., 278, 29454-29462.
Organisms: Tequatrovirus T4
Natural substrates and products: ATP + (ribonucleotide)n + (ribonucleotide)m -> AMP + diphosphate + (ribonucleotide)n+m
Variants: D244A (site-directed mutagenesis); E185A (site-directed mutagenesis); E227A (site-directed mutagenesis); E227D (site-directed mutagenesis); E227Q (site-directed mutagenesis); E81A (site-directed mutagenesis); F76A (site-directed mutagenesis); F77A (site-directed mutagenesis); F77L (site-directed mutagenesis); G102A (site-directed mutagenesis); G228A (site-directed mutagenesis); G55A (site-directed mutagenesis); K119A (site-directed mutagenesis); K119Q (site-directed mutagenesis); K119R (site-directed mutagenesis); K240A (site-directed mutagenesis); K240Q (site-directed mutagenesis); K240R (site-directed mutagenesis); K242A (site-directed mutagenesis); K75A (site-directed mutagenesis); K75Q (site-directed mutagenesis); K75R (site-directed mutagenesis); K99A (site-directed mutagenesis); N184A (site-directed mutagenesis); N78A (site-directed mutagenesis); R166A (site-directed mutagenesis); R182A (site-directed mutagenesis); R54A (site-directed mutagenesis); R54K (site-directed mutagenesis); R54Q (site-directed mutagenesis); R71A (site-directed mutagenesis)
Cloning: transformed into Escherichia coli BL21 (DE3)
Purification: mutant enzymes, expressed in bacteria
Names used: RNA ligase 1; Rnl1

Cruz-Reyes, J.; Zhelonkina, A.G.; Huang, C.E.; Sollner-Webb, B. Distinct functions of two RNA ligases in active Trypanosoma brucei RNA editing complexes (2002), Mol. Cell. Biol., 22, 4652-4660.
Organisms: Trypanosoma brucei
Natural substrates and products: ATP + (ribonucleotide)n + (ribonucleotide)m -> AMP + diphosphate + (ribonucleotide)n+m (RNA editing, unique U insertion and U deletion process, involves cycles of pre-mRNA cleavage, terminal U addition or U removal, and religation, band IV is the RNA editing ligase needed to seal in U deletion)
Substrates and products: ATP + (ribonucleotide)n + (ribonucleotide)m -> AMP + diphosphate + (ribonucleotide)n+m
Localisation: mitochondrion
Molecular weight: 52000 Da
Purification: editing complex
Names used: DREL; P52; TbMP52

Nishigaki, K.; Taguchi, K.; Kinoshita, Y.; Aita, T.; Husimi, Y. Y-ligation: an efficient method for ligating single-stranded DNAs and RNAs with T4 RNA ligase (1998), Mol. Divers., 4, 187-190.
Organisms: Tequatrovirus T4
Natural substrates and products: ATP + (ribonucleotide)n + (ribonucleotide)m -> AMP + diphosphate + (ribonucleotide)n+m
Substrates and products: efficient ligation of single-stranded DNAs and RNAs
Names used: T4 RNA ligase

Ekland, E.H.; Bartel, D.P. The secondary structure and sequence optimization of an RNA ligase ribozyme (1995), Nucleic Acids Res., 23, 3231-3238.
Organisms: synthetic construct
Protein: generated using chemical synthesis
Natural substrates and products: ATP + (ribonucleotide)n + (ribonucleotide)m -> AMP + diphosphate + (ribonucleotide)n+m
Names used: RNA ligase ribozyme

Wang, L.; Ruffner, D.E. Oligoribonucleotide circularization by 'template-mediated' ligation with T4 RNA ligase: synthesis of circular hammerhead ribozymes (1998), Nucleic Acids Res., 26, 2502-2504.
Organisms: Tequatrovirus T4
Natural substrates and products: ATP + (ribonucleotide)n + (ribonucleotide)m -> AMP + diphosphate + (ribonucleotide)n+m
Substrates and products: synthesizes circular hammerhead ribozymes from oligonucleotides, small RNA molecules resistant to circuarization by other means can be efficiently circularized on a preparative scale using a suitable DNA template
Names used: T4 RNA ligase

Blondal, T.; Hjorleifsdottir, S.H.; Fridjonsson, O.F.; Aevarsson, A.; Skirnisdottir, S.; Hermannsdottir, A.G.; Hreggvidsson, G.O.; Smith, A.V.; Kristjansson, J.K. Discovery and characterization of a thermostable bacteriophage RNA ligase homologous to T4 RNA ligase 1 (2003), Nucleic Acids Res., 31, 7247-7254.
Organisms: Rhodothermus phage RM378
Protein: thermophilic bacteriophage that infects the thermophilic eubacterium Rhodothermus marinus
Natural substrates and products: ATP + (ribonucleotide)n + (ribonucleotide)m -> AMP + diphosphate + (ribonucleotide)n+m
Metals and ions: Mg2+ (optimum activity at 5 mM); Mn2+ (optimum activity at 1 mM)
Inhibitors (-): NaCl
Molecular weight: 51300 Da (calculated from the putative RNA ligase 1 gene)
pH optimum: 6 (Tris buffer); 7 (MOPS buffer)
Temperature optimum: 64 °C
Thermal stability: 60-90 °C (relatively stable at 60°C with a half-life of 10 h, activity increases after incubation, not stable at temperatures. Enzyme starts to lose activity rapidly, no activity at all after 1 h at 80°C, loses all of its activity after 5 min at 90°C)
Cloning: RnlA gene overexpressed in Escherichia coli BL21
Purification: recombinant enzyme
Names used: bacteriophage RNA ligase; RM378 RNA ligase; RnlA; thermostable RNA ligase 1

Ho, C.K.; Shuman, S. Bacteriophage T4 RNA ligase 2 (gp24.1) exemplifies a family of RNA ligases found in all phylogenetic domains (2002), Proc. Natl. Acad. Sci. USA, 99, 12709-12714.
Organisms: Tequatrovirus T4
Natural substrates and products: ATP + (ribonucleotide)n + (ribonucleotide)m -> AMP + diphosphate + (ribonucleotide)n+m (participates in repair, splicing and editing pathways, reseals broken RNAs or alters their primary structure, catalyzes intramolecular and intermolecular RNA strand joining through ligase-adenylate and RNA adenylate intermediates)
Substrates and products: ATP + (ribonucleotide)n + (ribonucleotide)m -> AMP + diphosphate + (ribonucleotide)n+m
Variants: E204A (substitution mutation introduced into the ORFb y PCR with two-stage overlap extension method); H37A (substitution mutation introduced into the ORFb y PCR with two-stage overlap extension method); H37D (substitution mutation introduced into the ORFb y PCR with two-stage overlap extension method); K225A (substitution mutation introduced into the ORFb y PCR with two-stage overlap extension method); K227A (substitution mutation introduced into the ORFb y PCR with two-stage overlap extension method); K35A (substitution mutation introduced into the ORFb y PCR with two-stage overlap extension method)
Molecular weight: 42000 Da (recombinant protein, adsorption to Ni-agarose and step-elution with imidazole)
pH optimum: 5.5-7; 6.5 (adenylyltransferase activity)
pH range: 5.5-8 (adenylyltransferase activity)
Cloning: transformed into Escherichia coli BL21(DE3)
Purification: recombinant enzyme
Names used: gp24.1; Rnl2; T4 RNA ligase 2

McManus, M.T.; Shimamura, M.; Grams, J.; Hajduk, S.L. Identification of candidate mitochondrial RNA editing ligases from Trypanosoma brucei (2001), RNA, 7, 167-175.
Organisms: Trypanosoma brucei
Natural substrates and products: ATP + (ribonucleotide)n + (ribonucleotide)m -> AMP + diphosphate + (ribonucleotide)n+m (RNA editing, posttranscriptional process by which uridine residues are added and deleted from mitochondrial mRNAs)
Substrates and products: ATP + (ribonucleotide)n + (ribonucleotide)m -> AMP + diphosphate + (ribonucleotide)n+m
Localisation: mitochondrion
Molecular weight: 48000 Da (SDS-PAGE); 50000 Da (immunoblotting)
Cloning: expressed in Trypanosoma brucei lines as an epitope-tagged fusion protein, recombinant p48 also expressed in Escherichia coli
Names used: ribonucleprotein editing complex

Ekland, E.H.; Szostak, J.W.; Bartel, D.P. Structurally complex and highly active RNA ligases derived from random RNA sequences (1995), Science, 269, 364-370.
Organisms: synthetic construct
Protein: isolated from random RNA sequences
Natural substrates and products: ATP + (ribonucleotide)n + (ribonucleotide)m -> AMP + diphosphate + (ribonucleotide)n+m
KM: 0.009 mM for (ribonucleotide)n+m (pH 8.0, 22°C)
kcat: 1.66 s-1 for (ribonucleotide)n+m (pH 8.0, 22°C); 2.94 s-1 for (ribonucleotide)n+m (pH 8.0, 22°C)
Names used: b1-10t; class I ligase

Schnaufer, A.; Panigrahi, A.K.; Panicucci, B.; Igo, R.P., Jr.; Wirtz, E.; Salavati, R.; Stuart, K. An RNA ligase essential for RNA editing and survival of the bloodstream form of Trypanosoma brucei (2001), Science, 291, 2159-2162.
Organisms: Trypanosoma brucei
Natural substrates and products: ATP + (ribonucleotide)n + (ribonucleotide)m -> AMP + diphosphate + (ribonucleotide)n+m (RNA editing, essential for proliferation of Trypanosoma brucei)
Substrates and products: ATP + (ribonucleotide)n + (ribonucleotide)m -> AMP + diphosphate + (ribonucleotide)n+m
Localisation: mitochondrion
Purification: editing complex
Application: medicine (regulated repression of the enzyme blocks editing, this repression is lethal in bloodforms of the parasite, indicating that editing is essential in the mammalian stage of the life cycle, the editing complex, which is present in all kinetoplastid parasites, may thus be a chemotherapeutic target)
Names used: TbMP52 (macromolecular complex with RNA ligase activity)

Ho, C.K.; Wang, L.K.; Lima, C.D.; Shuman, S. Structure and mechanism of RNA ligase (2004), Structure, 12, 327-339.
Organisms: Tequatrovirus T4
Protein: Y10A (P32277)
Natural substrates and products: ATP + (ribonucleotide)n + (ribonucleotide)m -> AMP + diphosphate + (ribonucleotide)n+m
pH optimum: 6.5 (adenylyltransferase activity); 9-9.5
Crystal structure: crystal structure of the ligase domain with AMP bound at the active site, space group P2(1)2(1)2, a = 57.72 A, b = 89.89 A, c = 47.74 A
Purification: produced in Escherichia coli
Names used: Rnl2; T4 RNA ligase 2

Yin, S.; Kiong Ho, C.; Miller, E.S.; Shuman, S. Characterization of bacteriophage KVP40 and T4 RNA ligase 2 (2004), Virology, 319, 141-151.
Organisms: Tequatrovirus T4, Vibrio phage KVP40
Natural substrates and products: ATP + (ribonucleotide)n + (ribonucleotide)m -> AMP + diphosphate + (ribonucleotide)n+m [Tequatrovirus T4]; ATP + (ribonucleotide)n + (ribonucleotide)m -> AMP + diphosphate + (ribonucleotide)n+m (catalyzes RNA end-joining) [Vibrio phage KVP40]
Substrates and products: ATP + (ribonucleotide)n + (ribonucleotide)m -> AMP + diphosphate + (ribonucleotide)n+m [Vibrio phage KVP40]
Subunits: monomer (1 * 42000, SDS-PAGE) [Vibrio phage KVP40]
Molecular weight: 42000 Da (adsorption to Ni-agarose and step-elution with imidazole) [Vibrio phage KVP40]
pH optimum: 7 (adenylyltransferase activity) [Vibrio phage KVP40]
pH range: 5-9.5 (activity is virtually nil at pH below 5.0 or above 9.5) [Vibrio phage KVP40]
Cloning: expressed in Escherichia coli as a His10-tagged fusion protein [Vibrio phage KVP40]
Purification: recombinant protein [Vibrio phage KVP40]
Names used: phage Rnl2 [Vibrio phage KVP40]; RNA ligase (ATP) [Vibrio phage KVP40]; Rnl2 [Tequatrovirus T4, Vibrio phage KVP40]; T4 RNA ligase 2 [Tequatrovirus T4]